EC 1.14.20.6: flavonol synthase (BRENDA) (part 1 of 3)
Synonyms: AaFLS1, BnFLS, Cs-COR054, Cs-COR113, EC 1.14.11.23, FKS2, flavonoid 2-oxoglutarate-dependent dioxygenase, flavonol synthase, FLS, FLS1, FLS2, fls3, McFLS, NtFLS1, PhFLS, PpFLS, RrFLS1, SbFLS, VcFLS
KEGG pathways: Biosynthesis of secondary metabolites; Flavonoid biosynthesis
MetaCyc pathways: flavonoid biosynthesis (in equisetum); flavonol biosynthesis; rutin biosynthesis; syringetin biosynthesis

Protein in Arabidopsis thaliana: studied in [Turnbull 2004, Prescott 2002, Leonard 2006]; FLS1 (Q96330) [Chua 2008, Nguyen 2016]; FLS1 (Q96330) (prioducts of AtFLS2 to AtFLS6 genes do not contribute to flavonol biosynthesis; FLS1 (Q96330): isoform FLS1) [Owens 2008]; wild-type, fls1-2 single mutant and ldox/fls1-2 double mutant, lacking acitve form of flavonol synthase and leucoanthocyanidin dioxygenase, EC 1.14.11.19 [Preuss 2009]; FS (B1GV57), FLS2 (B2GVM7), FLS1 (B7SFQ0), FLS1 (Q96330), FLS3 (Q9FFQ5) [Stracke 2009]
Natural substrates and products in Arabidopsis thaliana: the enzyme is involved in the biosynthesis of flavonoids [Turnbull 2004]
Substrates and products in Arabidopsis thaliana: (2R)-naringenin + 2-oxoglutarate + O2 -> (2S,3R)-dihydrokaempferol + succinate + CO2 + H2O (transhydroxylation) [Turnbull 2004]; (2R)-naringenin + 2-oxoglutarate + O2 -> ? + succinate + CO2 + H2O [Turnbull 2004]; (2R,3R)-trans-dihydroquercetin + 2-oxoglutarate + O2 -> quercetin + succinate + CO2 + H2O [Turnbull 2004]; (2R,3S,4R)-trans-leucocyanidin + 2-oxoglutarate + O2 -> ? + succinate + CO2 + H2O [Turnbull 2004]; (2S)-naringenin + 2-oxoglutarate + O2 -> (2R,3S)-cis-dihydrokaempferol + (2R,3R)-trans-dihydrokaempferol + apigenin + kaempferol + succinate + CO2 + H2O (product: (2R,3S)-dihydrokaempferol is the predominant two-electron oxidation product) [Turnbull 2004]; (2S)-naringenin + 2-oxoglutarate + O2 -> ? + succinate + CO2 + H2O [Turnbull 2004]; (2R)-naringenin + 2-oxoglutarate + O2 -> (2S,3S)-dihydrokaempferol + succinate + CO2 + H2O (product: + low amounts of kaempferol) [Prescott 2002]; (2S)-naringenin + 2-oxoglutarate + O2 -> (2R,3S)-dihydrokaempferol + (2S,3S)-dihydrokaempferol + kaempferol + succinate + CO2 + H2O [Prescott 2002]; (2S)-naringenin + 2-oxoglutarate + O2 -> (2R,3S)-cis-dihydrokaempferol + (2R,3R)-trans-dihydrokaempferol + apigenin + kaempferol + succinate + CO2 + H2O [Leonard 2006]; dihydrokaempferol + 2-oxoglutarate + O2 -> kaempferol + succinate + CO2 + H2O [Leonard 2006, Preuss 2009]; dihydromyricetin + 2-oxoglutarate + O2 -> myricetin + succinate + CO2 + H2O [Leonard 2006]; dihydroquercetin + 2-oxoglutarate + O2 -> quercetin + succinate + CO2 + H2O [Leonard 2006, Chua 2008, Preuss 2009]; (2S)-naringenin + 2-oxoglutarate + O2 -> dihydrokaempferol + kaempferol + succinate + CO2 + H2O (poor substrate) [Owens 2008]; dihydrokaempferol + 2-oxoglutarate + O2 -> kaempferol + succinate + CO2 + H2O (good substrate) [Owens 2008]; dihydroquercetin + 2-oxoglutarate + O2 -> quercetin + succinate + CO2 + H2O (poor substrate) [Owens 2008]; naringenin + 2-oxoglutarate + O2 -> kaempferol + succinate + CO2 + H2O [Preuss 2009]
Metals and ions in Arabidopsis thaliana: Iron (coordinated by residues H220, D222, and H276) [Owens 2008]
KM in Arabidopsis thaliana: 0.027 mM for dihydroquercetin (mutant H132F, 37°C) [Chua 2008]; 0.031 mM for dihydroquercetin (mutant H132Y, 37°C) [Chua 2008]; 0.059 mM for dihydroquercetin (wild-type, 37°C) [Chua 2008]; 0.07 mM for dihydroquercetin (mutant E295Q, 37°C) [Chua 2008]; 0.129 mM for dihydroquercetin (mutant F134L, 37°C) [Chua 2008]; 0.32 mM for dihydroquercetin (mutant S289T, 37°C) [Chua 2008]
kcat in Arabidopsis thaliana: 0.015 s-1 for dihydroquercetin (mutant E295Q, 37°C) [Chua 2008]; 0.019 s-1 for dihydroquercetin (mutant F134L, 37°C) [Chua 2008]; 0.024 s-1 for dihydroquercetin (mutant S289T, 37°C) [Chua 2008]; 0.03 s-1 for dihydroquercetin (mutant H132Y, 37°C) [Chua 2008]; 0.034 s-1 for dihydroquercetin (mutant H132F, 37°C) [Chua 2008]; 0.056 s-1 for dihydroquercetin (wild-type, 37°C) [Chua 2008]
Specific activity in Arabidopsis thaliana: 26.9 µmol/min/mg (wild-type, 37°C) [Chua 2008]
Function in Arabidopsis thaliana: malfunction (second functional flavonol synthase fls3 in case of fls1 mutant lines, lacking the active flavonol synthase) [Preuss 2009]; physiological function (part of flavonoid biosynthesis pathway) [Stracke 2009]; malfunction (the anthocyanin level of fls1-3 knock-out mutants is about two-fold higher than that of wild-type seedlings) [Nguyen 2016]
Expression in Arabidopsis thaliana: down-regulated (flavonol synthase FLS1 can be manipulated (i.e., silenced or overexpressed) to redirect the flavonoid biosynthetic pathway toward anthocyanin production without negative effects on plant growth and development) [Nguyen 2016]; up-regulated (flavonol synthase FLS1 can be manipulated (i.e., silenced or overexpressed) to redirect the flavonoid biosynthetic pathway toward anthocyanin production without negative effects on plant growth and development. Overexpression of flavonol synthase FLS1 alters seed coat color (resulting in a light brown color), and also affects flavonoid accumulation. Flavonol synthase FLS1 overexpressing seedlings have lower levels of anthocyanin than those of the wild-type. Shoot tissues of flavonol synthase FLS1 overexpressiong plants exhibit lower flavonol levels than those of the wild-type) [Nguyen 2016]
Source tissue in Arabidopsis thaliana: flower (flower and floral bud, high expression level) [Owens 2008]; leaf (of later vegetative stage) [Owens 2008]; highest AtFLS1 transcript levels are detected during the reproductive stage, and in the developing inflorescence [Owens 2008]; highest AtFLS1 transcript levels are detected during the reproductive stage, in the developing inflorescence, floral buds, flowers, and siliques [Owens 2008]; root [Owens 2008]; shoot (of young seedling) [Owens 2008]; silique (high expression level) [Owens 2008]; seedling [Stracke 2009]
Variants in Arabidopsis thaliana: D223E (no catalytic activity) [Chua 2008]; E295L (7% of wild-type activity) [Chua 2008]; E295Q (48% of wild-type activity) [Chua 2008]; F134A (15% of wild-type activity) [Chua 2008]; F134L (54% of wild-type activity) [Chua 2008]; F293A (8% of wild-type activity) [Chua 2008]; F293L (9% of wild-type activity) [Chua 2008]; H132F (124% of wild-type activity) [Chua 2008]; H132Y (83% of wild-type activity) [Chua 2008]; H221W (no catalytic activity) [Chua 2008]; H277F (no catalytic activity) [Chua 2008]; K202M (24% of wild-type activity) [Chua 2008]; K202R (12% of wild-type activity) [Chua 2008]; R287K (no catalytic activity) [Chua 2008]; S289T (48% of wild-type activity) [Chua 2008]; wild-type, fls1-2 single mutant and ldox/fls1-2 double mutant, lacking acitve form of flavonol synthase and leucoanthocyanidin dioxygenase, EC 1.14.11.19 [Preuss 2009]
Subunits in Arabidopsis thaliana: x * 38000, SDS-PAGE, x * 64000, SDS-PAGE of fusion protein with glutathione S-transferase [Chua 2008]
Molecular weight in Arabidopsis thaliana: 38000 Da (x * 38000, SDS-PAGE, x * 64000, SDS-PAGE of fusion protein with glutathione S-transferase) [Chua 2008]; 64000 Da (x * 38000, SDS-PAGE, x * 64000, SDS-PAGE of fusion protein with glutathione S-transferase) [Chua 2008]; 45000 Da (about, SDS-PAGE and Western blot) [Preuss 2009]
Crystal structure in Arabidopsis thaliana: identification of putative residues for binding ferrous iron, i.e. H221, D223 and H277, binding 2-oxoglutarate, i.e. R287 and S289, and dihydroquercetin, i.e. H132, F134, K202, F293 and E295 via computational analyses [Chua 2008]
Cloning in Arabidopsis thaliana: expression in Escherichia coli [Prescott 2002]; expressed in Escherichia coli strain BL21Star [Leonard 2006]; expression in Escherichia coli as glutathione S-transferase fusion protein [Chua 2008]; expression in Escherichia coli as thioredoxin fusion proteins [Owens 2008]; expression in Saccharomyces cereviseae strain INV Sc1 and in Escherichia coli BL21-A1 [Preuss 2009]
Names used in Arabidopsis thaliana: FLS [Turnbull 2004, Leonard 2006, Stracke 2009]; flavonol synthase [Preuss 2009, Stracke 2009]; fls3 [Preuss 2009]; FLS1 [Nguyen 2016]

Protein in Fagopyrum tataricum: FLS (F5BR59) (gene FtFLS1) [Li 2012]; FLS (F5BR59), FLS1 (M1GL48) (FLS (F5BR59): gene FLS2; cultivars Hokkai T8 and Hokkai T10; FLS1 (M1GL48): cultivars Hokkai T8 and Hokkai T10, gene FtFLS1; FLS1 (M1GL48): cultivars Hokkai T8 and Hokkai T10, gene FtFLS2) [Li 2013]
Natural substrates and products in Fagopyrum tataricum: (2R/3R)-dihydrokaempferol + 2-oxoglutarate + O2 -> kaempferol + succinate + CO2 + H2O [Li 2012, Li 2013]; (2R/3R)-dihydroquercetin + 2-oxoglutarate + O2 -> quercetin + succinate + CO2 + H2O [Li 2012, Li 2013]; dihydromyricetin + 2-oxoglutarate + O2 -> myricetin + succinate + CO2 + H2O [Li 2013]
Metals and ions in Fagopyrum tataricum: Fe2+ (required) [Li 2012, Li 2013]
Specific activity in Fagopyrum tataricum: 0.0053 µmol/min/mg (purified recombinant enzyme with substrate (2R/3R)-dihydrokaempferol, pH 5.0, 37°C) [Li 2012]; 0.019 µmol/min/mg (purified recombinant enzyme with substrate (2R/3R)-dihydroquercetin, pH 5.0, 37°C) [Li 2012]
Function in Fagopyrum tataricum: evolution (the enzyme belongs to the 2-oxoglutarate-dependent dioxygenase family) [Li 2012]; physiological function (the enzyme controls a key step in flavonol biosynthesis and might play a key role in rutin biosynthesis) [Li 2012]
Expression in Fagopyrum tataricum: down-regulated (FtFLS1 expression is downregulated by NaCl, salicylic acid, and abscisic acid) [Li 2013]; no effect on FLS2 expression by abscisic acid [Li 2013]; up-regulated (the transcription level of FLS2 is significantlyup-regulated by salicylic acid and NaCl) [Li 2013]
Source tissue in Fagopyrum tataricum: flower [Li 2012, Li 2013]; flower bud [Li 2012]; leaf (highest enzyme expression, especially high at initial bloom) [Li 2012]; the overall expression levels are the highest in leaves and flowers, the enzyme shows a moderate level in stems, and lower expression in flower buds and immature seeds [Li 2012]; seed [Li 2012, Li 2013]; stem [Li 2012, Li 2013]; leaf [Li 2013]; differential expression of isozymes FLS1 and FLS2 in different organs, flowering stages and maturing seeds of tartary buckwheat cultivars Hokkai T8 and Hokkai T10, overview [Li 2013]; root [Li 2013]
Subunits in Fagopyrum tataricum: x * 40000, recombinant enzyme, SDS-PAGE [Li 2012]
Molecular weight in Fagopyrum tataricum: 40000 Da (x * 40000, recombinant enzyme, SDS-PAGE) [Li 2012]
pH optimum in Fagopyrum tataricum: 5 (assay at) [Li 2012]
Temperature optimum in Fagopyrum tataricum: 37 °C (assay at) [Li 2012]
Cloning in Fagopyrum tataricum: gene FtFLS1, DNA and amino acid sequence determination and analysis, phylogenetic tree, functional expression of His-tagged enzyme in Escherichia coli strain BL21(DE3) [Li 2012]; gene FtFLS1, DNA and amino acid sequence determination and analysis, sequence comparisons and phylogenetic tree, quantitative expression analysis [Li 2013]; gene FtFLS2, DNA and amino acid sequence determination and analysis, sequence comparisons and phylogenetic tree [Li 2013]; gene FtFLS2, DNA and amino acid sequence determination and analysis, sequence comparisons and phylogenetic tree, quantitative expression analysis [Li 2013]
Purification in Fagopyrum tataricum: recombinant His-tagged enzyme from Escherichia coli strain BL21(DE3) by nickel affinity chromatography [Li 2012]
Names used in Fagopyrum tataricum: FLS1 [Li 2012, Li 2013]; FKS2 [Li 2013]; FLS [Li 2013]; FLS2 [Li 2013]

Protein in Malus domestica: cultivars M9 and Weirouge [Halbwirth 2006]
Substrates and products in Malus domestica: dihydrokaempferol + 2-oxoglutarate + O2 => kaempferol + succinate + CO2 + H2O [Halbwirth 2006]; dihydromyricetin + 2-oxoglutarate + O2 => myricetin + succinate + CO2 + H2O [Halbwirth 2006]; dihydroquercetin + 2-oxoglutarate + O2 => quercetin + succinate + CO2 + H2O [Halbwirth 2006]
Cofactors in Malus domestica: ascorbate (required) [Halbwirth 2006]
Metals and ions in Malus domestica: Fe2+ (required) [Halbwirth 2006]
Activators (+) in Malus domestica: piperazine-1,4-bis-(2-ethane sulphonic acid) (1 mM, 115% activity) [Halbwirth 2006]; pyridine-2,3-dicarboxylic acid (1 mM 171% activity, 0.1 mM 115% activity) [Halbwirth 2006]; pyridine-2,6-dicarboxylic acid (1 mM 150% activity, 0.1 mM 144% activity) [Halbwirth 2006]; pyridine-2,6-dicarboxylic acid chloride (1 mM, 120% activity) [Halbwirth 2006]; pyridine-3,5-dicarboxylic acid (1 mM, 128% activity) [Halbwirth 2006]; pyrrole-3,4-dicarboxylic acid diethyl ester (1 mM, 113% activity) [Halbwirth 2006]; sorbitol (0.6 mM) [Halbwirth 2006]
Inhibitors (-) in Malus domestica: 3-hydroxy-5-oxo-4-butyryl-cyclohex-3-ene-1-carboxylic acid ethyl ester (1 mM 48% activity, 0.1 mM 88% activity) [Halbwirth 2006]; 3-hydroxy-5-oxo-4-cyclopropanecarbonyl-cyclohex-3-ene-1-carboxylic acid ethyl ester (1 mM 50% activity, 0.1 mM 77% activity) [Halbwirth 2006]; 3-hydroxy-5-oxo-4-propionyl-cyclohex-3-ene-1-(2-dimethylamino)-thiazole (1 mM 44% activity, 0.1 mM 73% activity) [Halbwirth 2006]; 3-hydroxy-5-oxo-4-propionyl-cyclohex-3-ene-1-carbaldehyde (1 mM 56% activity, 0.1 mM 82% activity) [Halbwirth 2006]; 3-hydroxy-5-oxo-4-propionyl-cyclohex-3-ene-1-carbothioic acid S-ethyl ester (1 mM 33% activity, 0.1 mM 90% activity) [Halbwirth 2006]; 3-hydroxy-5-oxo-4-propionyl-cyclohex-3-ene-1-pentanoic acid (1 mM 23% activity, 0.1 mM 64% activity) [Halbwirth 2006]; benzene-1,2,4,5-tetracarboxylic acid (1 mM 95% activity) [Halbwirth 2006]; calcium 3-hydroxy-5-oxo-4-propionyl-cyclohex-3-ene-1-carboxylate (1 mM 11% activity, 0.1 mM 29% relative activity) [Halbwirth 2006]; pyrazole-3,5-dicarboxylic acid (1 mM 22% activity, 0.1 mM 79% activity) [Halbwirth 2006]; pyridine-2,4-dicarboxylic acid diethyl ester (1 mM 3% activity, 0.1 mM 13% activity) [Halbwirth 2006]; pyridine-2,5-dicarboxylic acid (1 mM 3% activity, 0.1 mM 11% activity) [Halbwirth 2006]; pyridine-3,4-dicarboxylic acid (1 mM 86% activity, 0.1 mM 85% activity) [Halbwirth 2006]; sodium 4,6-dioxo-2,2-dimethyl-5-(1-alloxyamino-butylidene)-cyclohexane-1-carboxylic acid methyl ester (1 mM 78% activity, 0.1 mM 84% activity) [Halbwirth 2006]
KM in Malus domestica: 0.001 mM for dihydrokaempferol (in 0.1 M K2HPO4/KH2PO4 (0.6 M sorbitol, 0.4% Na-ascorbate, pH 7.25), 50 nmol 2-oxoglutarate and 10 nmol FeSO4 hydrate at 30°C) [Halbwirth 2006]; 0.0012 mM for dihydroquercetin (in 0.1 M K2HPO4/KH2PO4 (0.6 M sorbitol, 0.4% Na-ascorbate, pH 7.25) with 0.095 nmol dihydrokaempferol, 50 nmol 2-oxoglutarate and 10 nmol FeSO4 hydrate at 30°C) [Halbwirth 2006]
Source tissue in Malus domestica: leaf [Halbwirth 2006]
pH optimum in Malus domestica: 7.25 [Halbwirth 2006]
Temperature optimum in Malus domestica: 30 °C [Halbwirth 2006]
Names used in Malus domestica: FLS [Halbwirth 2006]

Protein in Pyrus communis: cultivars Pyrodwarf and Conference [Halbwirth 2006]
Substrates and products in Pyrus communis: dihydrokaempferol + 2-oxoglutarate + O2 => kaempferol + succinate + CO2 + H2O [Halbwirth 2006]; dihydromyricetin + 2-oxoglutarate + O2 => myricetin + succinate + CO2 + H2O [Halbwirth 2006]; dihydroquercetin + 2-oxoglutarate + O2 => quercetin + succinate + CO2 + H2O [Halbwirth 2006]
Cofactors in Pyrus communis: ascorbate (required) [Halbwirth 2006]
Metals and ions in Pyrus communis: Fe2+ (required) [Halbwirth 2006]
Activators (+) in Pyrus communis: piperazine-1,4-bis-(2-ethane sulfonic acid) (1 mM, 115% activity) [Halbwirth 2006]; pyridine-2,3-dicarboxylic acid (1 mM 171% activity, 0.1 mM 115% activity) [Halbwirth 2006]; pyridine-2,6-dicarboxylic acid (1 mM 150% activity, 0.1 mM 144% activity) [Halbwirth 2006]; pyridine-2,6-dicarboxylic acid chloride (1 mM, 120% activity) [Halbwirth 2006]; pyridine-3,5-dicarboxylic acid (1 mM, 128% activity) [Halbwirth 2006]; pyrrole-3,4-dicarboxylic acid diethyl ester (1 mM, 113% activity) [Halbwirth 2006]; sorbitol (0.6 mM) [Halbwirth 2006]
Inhibitors (-) in Pyrus communis: 3-hydroxy-5-oxo-4-butyryl-cyclohex-3-ene-1-carboxylic acid ethyl ester (1 mM 48% activity, 0.1 mM 88% activity) [Halbwirth 2006]; 3-hydroxy-5-oxo-4-cyclopropanecarbonyl-cyclohex-3-ene-1-carboxylic acid ethyl ester (1 mM 50% activity, 0.1 mM 77% activity) [Halbwirth 2006]; 3-hydroxy-5-oxo-4-propionyl-cyclohex-3-ene-1-(2-dimethylamino)-thiazole (1 mM 44% activity, 0.1 mM 73% activity) [Halbwirth 2006]; 3-hydroxy-5-oxo-4-propionyl-cyclohex-3-ene-1-carbaldehyde (1 mM 56% activity, 0.1 mM 82% activity) [Halbwirth 2006]; 3-hydroxy-5-oxo-4-propionyl-cyclohex-3-ene-1-carbothioic acid S-ethyl ester (1 mM 33% activity, 0.1 mM 90% activity) [Halbwirth 2006]; 3-hydroxy-5-oxo-4-propionyl-cyclohex-3-ene-1-pentanoic acid (1 mM 23% activity, 0.1 mM 64% activity) [Halbwirth 2006]; benzene-1,2,4,5-tetracarboxylic acid (1 mM 95% activity) [Halbwirth 2006]; calcium 3-hydroxy-5-oxo-4-propionyl-cyclohex-3-ene-1-carboxylate (1 mM 11% activity, 0.1 mM 29% activity) [Halbwirth 2006]; pyrazole-3,5-dicarboxylic acid (1 mM 22% activity, 0.1 mM 79% activity) [Halbwirth 2006]; pyridine-2,4-dicarboxylic acid diethyl ester (1 mM 3% activity, 0.1 mM 13% activity) [Halbwirth 2006]; pyridine-2,5-dicarboxylic acid (1 mM 3% activity, 0.1 mM 11% activity) [Halbwirth 2006]; pyridine-3,4-dicarboxylic acid (1 mM 86% activity, 0.1 mM 85% activity) [Halbwirth 2006]; sodium 4,6-dioxo-2,2-dimethyl-5-(1-alloxyamino-butylidene)-cyclohexane-1-carboxylic acid methyl ester (1 mM 78% activity, 0.1 mM 84% activity) [Halbwirth 2006]
KM in Pyrus communis: 0.001 mM for dihydrokaempferol (in 0.1 M K2HPO4/KH2PO4 (0.6 M sorbitol, 0.4% Na-ascorbate, pH 7.25) with 0.095 nmol dihydrokaempferol, 50 nmol 2-oxoglutarate and 10 nmol FeSO4 hydrate at 30°C) [Halbwirth 2006]; 0.0012 mM for dihydroquercetin (in 0.1 M K2HPO4/KH2PO4 (0.6 M sorbitol, 0.4% Na-ascorbate, pH 7.25) with 0.095 nmol dihydrokaempferol, 50 nmol 2-oxoglutarate and 10 nmol FeSO4 hydrate at 30°C) [Halbwirth 2006]
Source tissue in Pyrus communis: leaf [Halbwirth 2006]
pH optimum in Pyrus communis: 7.25 [Halbwirth 2006]
Temperature optimum in Pyrus communis: 30 °C [Halbwirth 2006]
Names used in Pyrus communis: FLS [Halbwirth 2006]

Protein in Citrus unshiu: FLS (Q9ZWQ9) (Satsuma orange) [Wellmann 2002]; Marc. [Moriguchi 2002]; studied in [Lukacin 2003]
Substrates and products in Citrus unshiu: dihydrokaempferol + 2-oxoglutarate + O2 -> kaempferol + succinate + CO2 + H2O [Wellmann 2002]; dihydrokaempferol + 2-oxoglutarate + O2 <=> kaempferol + succinate + CO2 + H2O [Wellmann 2002]; dihydroquercetin + 2-oxoglutarate + O2 -> quercetin + succinate + CO2 + H2O [Wellmann 2002]; dihydroquercetin + 2-oxoglutarate + O2 <=> quercetin + succinate + CO2 + H2O [Wellmann 2002]; (+)-trans-dihydrokaempferol + 2-oxoglutarate + O2 -> kaempferol + succinate + CO2 + H2O [Lukacin 2003]; (2R)-naringenin + 2-oxoglutarate + O2 -> (-)-trans-dihydrokaempferol + succinate + CO2 + H2O [Lukacin 2003]; (2S)-naringenin + 2-oxoglutarate + O2 -> kaempferol + succinate + CO2 + H2O [Lukacin 2003]
Metals and ions in Citrus unshiu: Fe2+ (required, Km-value: 0.011 mM) [Wellmann 2002]
KM in Citrus unshiu: 0.036 mM for 2-oxoglutarate [Wellmann 2002]; 0.045 mM for dihydrokaempferol [Wellmann 2002]; 0.272 mM for dihydroquercetin [Wellmann 2002]
Source tissue in Citrus unshiu: epidermis (the level of the CitFLS transcript is high at the early develpmental stage and low at the mature stage in the juice sacs/segment epidermis (edible part)) [Moriguchi 2002]; fruit (the level of the CitFLS transcript increases in the peel during fruit maturation) [Moriguchi 2002]; leaf (the level of the CitFLS transcript is higher in the young leaves than in the old leaves) [Moriguchi 2002]; peel (the level of the CitFLS transcript increases in the peel during fruit maturation) [Moriguchi 2002]
Variants in Citrus unshiu: G261A (mutant enzyme with 10% of wild-type activity) [Wellmann 2002]; G261P (no immunoreactive FLS polypeptide detected) [Wellmann 2002]; G68A (mutant enzyme with 6% of wild-type activity) [Wellmann 2002]; G68P (no immunoreactive FLS polypeptide detected) [Wellmann 2002]; P207G (no effect on activity) [Wellmann 2002]
Subunits in Citrus unshiu: x * 38000, SDS-PAGE [Wellmann 2002]; x * 37899, MALDI-TOF mass spectrometry [Wellmann 2002]
Molecular weight in Citrus unshiu: 37899 Da (x * 37899, MALDI-TOF mass spectrometry) [Wellmann 2002]; 38000 Da (x * 38000, SDS-PAGE) [Wellmann 2002]
pH optimum in Citrus unshiu: 5 (reaction with dihydroquercetin) [Wellmann 2002]
Temperature optimum in Citrus unshiu: 37 °C (reaction with dihydroquercetin) [Wellmann 2002]
Cloning in Citrus unshiu: expression in Escherichia coli [Lukacin 2003]
Names used in Citrus unshiu: FLS [Moriguchi 2002]

Protein in Camellia sinensis: A2TJG2 [Lin 2007]; studied in [Wang 2009]; A0A3G1RNB1 [Wang 2021]
Natural substrates and products in Camellia sinensis: a dihydroflavonol + 2-oxoglutarate + O2 -> a flavonol + succinate + CO2 + H2O [Wang 2021]
Substrates and products in Camellia sinensis: dihydroquercetin + 2-oxoglutarate + O2 -> quercetin + succinate + CO2 + H2O [Lin 2007]; hesperetin + 2-oxoglutarate + O2 -> diosmetin + succinate + CO2 + H2O (2.15% conversion) [Wang 2021]
Metals and ions in Camellia sinensis: Iron (presence of Fe2+ in purification buffer is required to yield active enzyme) [Lin 2007]; Fe2+ (activates) [Wang 2021]
Activators (+) in Camellia sinensis: ascorbate [Wang 2021]; EDTA [Wang 2021]
Inhibitors (-) in Camellia sinensis: Ca2+ (67.91% residual activity at 1 mM) [Wang 2021]; Cu2+ (complete inhibition at 1 mM) [Wang 2021]; Mg2+ (71.16% residual activity at 1 mM) [Wang 2021]; Zn2+ (complete inhibition at 1 mM) [Wang 2021]
KM in Camellia sinensis: 0.139 mM for dihydroquercetin (pH 7.5, 30°C) [Lin 2007]; 0.05965 mM for hesperetin (at pH 7.5 and 23°C) [Wang 2021]
kcat in Camellia sinensis: 0.16 s-1 for dihydroquercetin (pH 7.5, 30°C) [Lin 2007]
Expression in Camellia sinensis: up-regulated (cold-stress treatment, 4°C for 24 h) [Wang 2009]
Source tissue in Camellia sinensis: leaf [Wang 2009]
Subunits in Camellia sinensis: x * 37500, SDS-PAGE [Wang 2021]
pI in Camellia sinensis: 5.6 (isoelectric focusing) [Wang 2021]
Cloning in Camellia sinensis: expression in Escherichia coli, His-tag [Lin 2007]; expressed in Escherichia coli BL21(DE3) cells [Wang 2021]
Purification in Camellia sinensis: from inclusion bodies of recombinant Escherichia coli, denaturation with 6 M urea. Addition of FeSO4 to purification buffers significantly improves the recovery of active enzyme [Lin 2007]
Application in Camellia sinensis: synthesis (production of active flavonol synthase from Camellia sinensis in Escherichia coli, with high specific activity) [Lin 2007]
Names used in Camellia sinensis: Cs-COR054 [Wang 2009]; Cs-COR113 [Wang 2009]; flavonol synthase [Wang 2009]; FLS [Wang 2021]

Protein in Acacia confusa: H6V8U4 (gene AcFLS) [Toh 2013]
Natural substrates and products in Acacia confusa: (2R/3R)-dihydroquercetin + 2-oxoglutarate + O2 -> quercetin + succinate + CO2 + H2O [Toh 2013]; dihydromyricetin + 2-oxoglutarate + O2 -> myricetin + succinate + CO2 + H2O [Toh 2013]; naringenin + 2-oxoglutarate + O2 -> kaempferol + succinate + CO2 + H2O [Toh 2013]
Substrates and products in Acacia confusa: substrates are bound with similar affinity [Toh 2013]
Metals and ions in Acacia confusa: Fe2+ (dependent on, the enzyme contains a ferrous iron (II) binding residue motif, i.e. the HxDxnH motif consisting of His217, Asp219, and His273) [Toh 2013]
Specific activity in Acacia confusa: 0.15 µmol/min/mg (purified recombinant His-tagged enzyme, substrate dihydroquercetin, pH 6.8, 25°C) [Toh 2013]; 0.154 µmol/min/mg (purified recombinant His-tagged enzyme, substrate dihydromyricetin, pH 6.8, 25°C) [Toh 2013]; 0.163 µmol/min/mg (purified recombinant His-tagged enzyme, substrate naringenin, pH 6.8, 25°C) [Toh 2013]
Function in Acacia confusa: evolution (the enzyme belongs to the the 2-oxoglutarate-Fe(II) dioxygenase superfamily) [Toh 2013]; FLS protein structure modeling, overview. The structures of two major flavonols, i.e. melanoxetin or transilitin, found in Acacia confusa heartwood are different from common flavonoids [Toh 2013]
Expression in Acacia confusa: up-regulated (wounding by cutting leaves induces maximum AcFLS mRNA accumulation 6-12 h after treatment) [Toh 2013]
Source tissue in Acacia confusa: flower [Toh 2013]; leaf [Toh 2013]; seedling [Toh 2013]
Subunits in Acacia confusa: x * 38000, about, sequence calculation [Toh 2013]; FLS protein structure modeling, overview [Toh 2013]
Molecular weight in Acacia confusa: 38000 Da (x * 38000, about, sequence calculation) [Toh 2013]
pH optimum in Acacia confusa: 6.8 (assay at) [Toh 2013]
Temperature optimum in Acacia confusa: 25 °C (assay at) [Toh 2013]
pI in Acacia confusa: 5.7 (sequence calculation) [Toh 2013]
Cloning in Acacia confusa: gene AcFLS, DNA and amino acid sequence determination and analysis, sequence comparison and phylogenetic analysis, recombinant expression of His-tagged FLS protein in Escherichia coli strain BL21-CodonPlus-RIL [Toh 2013]
Purification in Acacia confusa: recombinant His-tagged FLS protein from Escherichia coli strain BL21-CodonPlus-RIL by nickel affinity chromatography [Toh 2013]
Names used in Acacia confusa: FLS [Toh 2013]

Protein in Vitis vinifera: cultivars Cabernet Sauvignon and Merlot [Fujita 2006]; cv. Cabernet Sauvignon, from Bejing, China [Fang 2013]; A0A3S6J5M1 [Wang 2021]
Natural substrates and products in Vitis vinifera: (2R/3R)-dihydrokaempferol + 2-oxoglutarate + O2 -> kaempferol + succinate + CO2 + H2O [Fang 2013]; (2R/3R)-dihydroquercetin + 2-oxoglutarate + O2 -> quercetin + succinate + CO2 + H2O [Fang 2013]; dihydromyricetin + 2-oxoglutarate + O2 -> myricetin + succinate + CO2 + H2O [Fang 2013]; a dihydroflavonol + 2-oxoglutarate + O2 -> a flavonol + succinate + CO2 + H2O [Wang 2021]
Substrates and products in Vitis vinifera: dihydrokaempferol + 2-oxoglutarate + O2 -> kaempferol + succinate + CO2 + H2O [Fujita 2006]; dihydromyricetin + 2-oxoglutarate + O2 -> myricetin + succinate + CO2 + H2O [Fujita 2006]; dihydroquercetin + 2-oxoglutarate + O2 -> quercetin + succinate + CO2 + H2O [Fujita 2006]; no activity with hesperetin [Wang 2021]
Metals and ions in Vitis vinifera: Fe2+ (activates) [Wang 2021]
Activators (+) in Vitis vinifera: ascorbate [Wang 2021]
Function in Vitis vinifera: metabolism (key enzyme in the biosynthesis of flavonols, pathway overview) [Fang 2013]; physiological function (key enzyme in the biosynthesis of flavonols, which have defense-related and antioxidant functions in plants) [Fang 2013]
Source tissue in Vitis vinifera: fruit (peel) [Fujita 2006]; fruit (enzyme content and activity, and flavonol aglycon and flavonones luteolin and apigenin content during grape berry development, overview) [Fang 2013]
Subunits in Vitis vinifera: x * 37000, SDS-PAGE [Wang 2021]
pI in Vitis vinifera: 5.2 (isoelectric focusing) [Wang 2021]
Cloning in Vitis vinifera: expressed in Escherichia coli BL21(DE3) cells [Wang 2021]
Names used in Vitis vinifera: FLS [Fujita 2006, Fang 2013, Wang 2021]

References:
[Wellmann 2002] Wellmann, F.; Lukacin, R.; Moriguchi, T.; Britsch, L.; Schiltz, E.; Matern, U. Functional expression and mutational analysis of flavonol synthase from Citrus unshiu (2002), Eur. J. Biochem., 269, 4134-4142.
[Turnbull 2004] Turnbull, J.J.; Nakajima, J.; Welford, R.W.; Yamazaki, M.; Saito, K.; Schofield, C.J. Mechanistic studies on three 2-oxoglutarate-dependent oxygenases of flavonoid biosynthesis: anthocyanidin synthase, flavonol synthase, and flavanone 3beta-hydroxylase (2004), J. Biol. Chem., 279, 1206-1216.
[Moriguchi 2002] Moriguchi, T.; Kita, M.; Ogawa, K.; Tomono, Y.; Endo, T.; Omura, M. Flavonol synthase gene expression during citrus fruit development (2002), Physiol. Plant., 114, 251-258.
[Prescott 2002] Prescott, A.G.; Stamford, N.P.; Wheeler, G.; Firmin, J.L. In vitro properties of a recombinant flavonol synthase from Arabidopsis thaliana (2002), Phytochemistry, 60, 589-593.
[Lukacin 2003] Lukacin, R.; Wellmann, F.; Britsch, L.; Martens, S.; Matern, U. Flavonol synthase from Citrus unshiu is a bifunctional dioxygenase (2003), Phytochemistry, 62, 287-292.
[Fujita 2006] Fujita, A.; Goto-Yamamoto, N.; Aramaki, I.; Hashizume, K. Organ-specific transcription of putative flavonol synthase genes of grapevine and effects of plant hormones and shading on flavonol biosynthesis in grape berry skins (2006), Biosci. Biotechnol. Biochem., 70, 632-638.
[Leonard 2006] Leonard, E.; Yan, Y.; Koffas, M.A. Functional expression of a P450 flavonoid hydroxylase for the biosynthesis of plant-specific hydroxylated flavonols in Escherichia coli (2006), Metab. Eng., 8, 172-181.
[Halbwirth 2006] Halbwirth, H.; Fischer, T.C.; Schlangen, K.; Rademacher, W.; Schleifer, K.; Forkmann, G.; Stich, K. Screening for inhibitors of 2-oxoglutarate-dependent dioxygenases: Flavanone 3?-hydroxylase and flavonol synthase (2006), Plant Sci., 171, 194-205.
[Chua 2008] Chua, C.S.; Biermann, D.; Goo, K.S.; Sim, T.S. Elucidation of active site residues of Arabidopsis thaliana flavonol synthase provides a molecular platform for engineering flavonols (2008), Phytochemistry, 69, 66-75.
[Owens 2008] Owens, D.K.; Alerding, A.B.; Crosby, K.C.; Bandara, A.B.; Westwood, J.H.; Winkel, B.S. Functional analysis of a predicted flavonol synthase gene family in Arabidopsis (2008), Plant Physiol., 147, 1046-1061.
[Lin 2007] Lin, G.Z.; Lian, Y.J.; Ryu, J.H.; Sung, M.K.; Park, J.S.; Park, H.J.; Park, B.K.; Shin, J.S.; Lee, M.S.; Cheon, C.I. Expression and purification of His-tagged flavonol synthase of Camellia sinensis from Escherichia coli (2007), Protein Expr. Purif., 55, 287-292.
[Preuss 2009] Preuss, A.; Stracke, R.; Weisshaar, B.; Hillebrecht, A.; Matern, U.; Martens, S. Arabidopsis thaliana expresses a second functional flavonol synthase (2009), FEBS Lett., 583, 1981-1986.
[Wang 2009] Wang, L.; Li, X.; Zhao, Q.; Jing, S.; Chen, S.; Yuan, H. Identification of genes induced in response to low-temperature treatment in tea leaves (2009), Plant Mol. Biol. Rep., 27, 257-265.
[Stracke 2009] Stracke, R.; De Vos, R.C.; Bartelniewoehner, L.; Ishihara, H.; Sagasser, M.; Martens, S.; Weisshaar, B. Metabolomic and genetic analyses of flavonol synthesis in Arabidopsis thaliana support the in vivo involvement of leucoanthocyanidin dioxygenase (2009), Planta, 229, 427-445.
[Fang 2013] Fang, F.; Tang, K.; Huang, W. Changes of flavonol synthase and flavonol contents during grape berry development (2013), Eur. Food Res. Technol., 237, 529-540.
[Li 2012] Li, C.; Bai, Y.; Li, S.; Chen, H.; Han, X.; Zhao, H.; Shao, J.; Park, S.U.; Wu, Q. Cloning, characterization, and activity analysis of a flavonol synthase gene FtFLS1 and its association with flavonoid content in tartary buckwheat (2012), J. Agric. Food Chem., 60, 5161-5168.
[Li 2013] Li, X.; Kim, Y.B.; Kim, Y.; Zhao, S.; Kim, H.H.; Chung, E.; Lee, J.H.; Park, S.U. Differential stress-response expression of two flavonol synthase genes and accumulation of flavonols in tartary buckwheat (2013), J. Plant Physiol., 170, 1630-1636.
[Toh 2013] Toh, H.; Wang, S.; Chang, S.; Chu, F. Molecular cloning and characterization of flavonol synthase in Acacia confusa (2013), Tree Genet. Genomes, 9, 85-92.
[Nguyen 2016] Nguyen, N.H.; Kim, J.H.; Kwon, J.; Jeong, C.Y.; Lee, W.; Lee, D.; Hong, S.W.; Lee, H. Characterization of Arabidopsis thaliana flavonol synthase 1 (FLS1)-overexpression plants in response to abiotic stress (2016), Plant Physiol. Biochem., 103, 133-142 .
[Wang 2021] Wang, Z.; Huang, X.; Liu, J.; Xiao, F.; Tian, M.; Ding, S.; Shan, Y. Screening and heterologous expression of flavone synthase and flavonol synthase to catalyze hesperetin to diosmetin (2021), Biotechnol. Lett., 43, 2161-2183.